MNXR110803: R07095

Reaction: 2,2-Dichloroacetaldehyde + H2O = 2,2-Dichloro-1,1-ethanediol
Mass and charge balanced.
Compounds:
- 2,2-Dichloroacetaldehyde (MNXM5432; chebi:34214), C2H2Cl2O, charge 0, SMILES O=CC(Cl)Cl
- H2O (WATER; mnx:WATER), H2O, charge 0, SMILES [H]O[H]
- 2,2-Dichloro-1,1-ethanediol (MNXM9747; chebi:34213), C2H4Cl2O2, charge 0, SMILES OC(O)C(Cl)Cl

The same reaction in each source database:
- KEGG R07095: 2,2-Dichloroacetaldehyde + H2O <=> 2,2-Dichloro-1,1-ethanediol
- ModelSEED rxn04898 (R07095): H2O + 2,2-Dichloroacetaldehyde = 2,2-Dichloro-1,1-ethanediol
- VMH HMR_7090: Water + 2,2-Dichloroacetaldehyde => 2,2-Dichloro-1,1-Ethanediol
